MNXR163938: reaction in the MetaNetX namespace

Reaction: a reduced two electron carrier (MNXM36) + Fe(II)-hydroxyheme i (MNXM818370) = Fe(II)-heme i (MNXM818369) + Acceptor (MNXM8975) + H2O (WATER)
Not balanced or not checked.
Compounds:
- a reduced two electron carrier (MNXM36; metacycM:Donor-H2), H4*, charge 0, SMILES [H][*]([H])([H])[H]
- Fe(II)-hydroxyheme i (MNXM818370; chebi:147292), C49H56FeN4O7, charge -2, SMILES C=CC1=C(C)C2=CC3=C([C@@H](O)CC/C=C(\C)CC/C=C(\C)CCC=C(C)C)C(C)=C4C=C5C(C(O)O)=C(CCC(=O)[O-])C6=[N+]5[Fe-2]5(N7C(=CC1=[N+]25)C(C)=C(CCC(=O)[O-])C7=C6)N43
- Fe(II)-heme i (MNXM818369; chebi:147291), C49H56FeN4O6, charge -2, SMILES C=CC1=C(C)C2=CC3=C([C@@H](O)CC/C=C(\C)CC/C=C(\C)CCC=C(C)C)C(C)=C4C=C5C(CO)=C(CCC(=O)[O-])C6=[N+]5[Fe-2]5(N7C(=CC1=[N+]25)C(C)=C(CCC(=O)[O-])C7=C6)N43
- Acceptor (MNXM8975; keggC:C00028)
- H2O (WATER; mnx:WATER), H2O, charge 0, SMILES [H]O[H]

The same reaction in each source database:
- MetaCyc RXN-18430: ferroheme i + H2O + an oxidized electron carrier => hydroxyferroheme i + a reduced two electron carrier
